EC 3.4.22.61: caspase-8 (BRENDA) (part 1 of 9)
Reaction: strict requirement for Asp at position P1 and has a preferred cleavage sequence of (Leu/Asp/Val)-Glu-Thr-Asp-/-(Gly/Ser/Ala)
Class: Hydrolases > Acting on peptide bonds (peptidases) > Cysteine endopeptidases
Synonyms: apoptotic cysteine protease, apoptotic protease Mch-5, C14.004, CAP4, Casp8, caspase 8, caspase-8, cysteine aspartic acid protease 8, cysteine aspartic acid-specific protease, cysteine protease caspase-8, FADD-homologous ICE/CED-3-like protease, FADD-like ICE, FLICE, FLICE/MACH, ICE-like apoptotic protease 5, MACH, Mch5, More, MORT1-associated CED-3 homolog

Protein:
- Xenopus laevis, Homo sapiens, Mus musculus, Cricetulus griseus, Danio rerio, Rattus norvegicus, Bos taurus, Oryctolagus cuniculus, Mus musculus BALB/c, Candida albicans, Candida albicans GDH 2346, Candida parapsilosis, Candida parapsilosis AAHB 4479, Pichia kudriavzevii, Pichia kudriavzevii Glasgow, Canis lupus familiaris, Megalobrama amblycephala [Nakajima 2000, Garcia-Calvo 1998, Garcia-Calvo 1999, Chang 2000, Thornberry 1997, Humke 1998, Li 1998, Xu 2001, Muzio 1996, Medema 1997, Srinivasula 1996, Chang 2003, Kahns 2003, Chun 2002, Juo 1998, Stennicke 1998, van de Craen 1999, Zhu 2005, Senft 2007, Liadis 2007, Qi 2007, Sakata 2007, Ben Moshe 2007, Bae 2008, Koike 2006]
- further papers [Lemmers 2007, Barbero 2008, Reinehr 2008, Lehnardt 2007, Yun 2007, Calvaruso 2006, Byun 2008, Kuckleburg 2008, Sheng 2008, Fan 2009, Abe 2009, Cheah 2009, Ideo 2009, Calafat 2009, Artwohl 2009, Beurel 2009, Balsas 2009, Chen 2009a, Carlucci 2009, Bonofiglio 2009, Fuchs 2009, Inoue 2009, Choi 2009, Goel 2009, Huang 2009]
- further papers [Chen 2009b, Fuccio 2009, Jen 2009, Jia 2009, Jin 2009, Albrecht 2009, Cardenas 2009, Hu 2009, Kadohara 2009, Anathy 2009, Alam 2009, Delloye-Bourgeois 2009, Ho 2009, Heo 2009, Gupta 2009, Chen 2009d, Gajate 2009, Guerleyen 2009, Garcia 2009, Chattopadhyay 2010, Chaopatchayakul 2010, Christensen 2010, Esaki 2010, Esposti 2010, Ghavami 2010]
- further papers [Chauhan 2010, Chang 2010a, Grisendi 2010, Assayag 2010, Boehme 2010, Eley 2010, Ahmed 2010, Cagnol 2010, Brugnon 2010, Binet 2010, Darvas 2010, Gallego 2011, Couturier 2010, Bleicken 2010, Chen 2010a, Chang 2010b, Bai 2010b, Al-Dhaheri 2010, Camina-Tato 2010, Chae 2010, George 2010, Calenic 2010, Barry 2010, Aguzzi 2010, Bijangi-Vishehsaraei 2010]
- further papers [Apolloni 2010, Barca 2010, Banerjee 2010, Aoyama 2010, Giotakis 2010, Cho 2010, Ceron 2010, Danelishvili 2010, Gonzalvez 2010, Chen 2010b, Chan 2010, Fang 2010, Bertollo 2010, Pop 2011, Wang 2010, Kantari 2011, van Raam 2012, Kober 2011, Wu 2011, Edelmann 2011, Akagi 2011, Zhao 2010, O'Donnell 2011, Oberst 2011, Beaudouin 2013]
- further papers [Li 2012, Sun 2015]
- 2-days-old Wistar rats; Rattus norvegicus [An 2009]
- C57BL/6 mice; Mus musculus, Mus musculus C57BL/6 [Johnke 2009]
- C57Bl6 mice; Mus musculus, Mus musculus C57BL6 [French 2009]
- gene CASP8; Homo sapiens [Capper 2009, Chen 2009c, Kamimatsuse 2009]
- A0A097BW92; Mytilus galloprovincialis [Zhang 2014]
- A0A097BW98; Mytilus coruscus [Zhang 2014]

References:
[Nakajima 2000] Nakajima, K.; Takahashi, A.; Yaoita, Y. Structure, expression, and function of the Xenopus laevis caspase family (2000), J. Biol. Chem., 275, 10484-10491.
[Garcia-Calvo 1998] Garcia-Calvo, M.; Peterson, E.P.; Leiting, B.; Ruel, R.; Nicholson, D.W.; Thornberry, N.A. Inhibition of human caspases by peptide-based and macromolecular inhibitors (1998), J. Biol. Chem., 273, 32608-32613.
[Garcia-Calvo 1999] Garcia-Calvo, M.; Peterson, E.P.; Rasper, D.M.; Vaillancourt, J.P.; Zamboni, R.; Nicholson, D.W.; Thornberry, N.A. Purification and catalytic properties of human caspase family members (1999), Cell Death Differ., 6, 362-369.
[Chang 2000] Chang, H.Y.; Yang, X. Proteases from cell suicide: functions and regulation of caspases (2000), Microbiol. Mol. Biol. Rev., 64, 821-846.
[Thornberry 1997] Thornberry, N.A.; Rano, T.A.; Peterson, E.P.; et al. A combinatorial approach defines specificities of members of the caspase family and granzyme B. Functional relationships established for key mediators of apoptosis (1997), J. Biol. Chem., 272, 17907-17911.
[Humke 1998] Humke, E.W.; Ni, J.; Dixit, V.M. ERICE, a novel FLICE-activatable caspase (1998), J. Biol. Chem., 273, 15702-15707.
[Li 1998] Li, H.; Zhu, H.; Xu, C.J.; Yuan, J. Cleavage of BID by caspase 8 mediates the mitochondrial damage in the Fas pathway of apoptosis (1998), Cell, 94, 491-501.
[Xu 2001] Xu, G.; Cirilli, M.; Huang, Y.; Rich, R.L.; Myszka, D.G.; Wu, H. Covalent inhibition revealed by the crystal structure of the caspase-8/p35 complex (2001), Nature, 410, 494-497.
[Muzio 1996] Muzio, M.; Chinnaiyan, A.M.; Kischkel, F.C.; O`Rourke, K.; et al. FLICE, a novel FADD-homologous ICE/CED-3-like protease, is recruited to the CD95 (Fas/APO-1) death-inducing signaling complex (1996), Cell, 85, 817-827.
[Medema 1997] Medema, J.P.; Scaffidi, C.; Kischkel, F.C.; Shevchenko, A.; Mann, M.; Krammer, P.H.; Peter, M.E. FLICE is activated by association with the CD95 death-inducing signaling complex (DISC) (1997), EMBO J., 16, 2794-2804.
[Srinivasula 1996] Srinivasula, S.M.; Ahmad, M.; Fernandes-Almeri, T.; Liwack, G.; Alnemri, E.S. Molecular ordering of the Fas-apoptotic pathway: the fas/APO-1 protease Mch5 is a CrmA-inhibitable protease that activates multiple Ced-3/ICE-like cysteien proteases (1996), Proc. Natl. Acad. Sci. USA, 93, 14486-14491.
[Chang 2003] Chang, D.W.; Xing, Z.; Capacio, V.L.; Peter, M.E.; Yang, X. Inerdimer processing mechanism of procaspase-8 activation (2003), EMBO J., 22, 4132-4142.
[Kahns 2003] Kahns, S.; Kalai, M.; Jakobsen, L.D.; Clark, B.F.; Vandenabeele, P.; Jensen, P.H. Caspase-1 and caspase-8 cleave and inactivate cellular parkin (2003), J. Biol. Chem., 278, 23376-23380.
[Chun 2002] Chun, H.J.; Zheng, L.; Ahman, M.; Wang, J.; Speirs, C.K.; Siegel, R.M.; Dale, J.K.; Puck, J.; Davis, J.; Hall, C.G.; Skoda-Smith, S.; Atkinson, T.P.; Straus, S.E.; Lenardo, M.J. Pleiotrophic defects in lamphocyte activation caused by caspase-8 mutations lead to human immunodeficiency (2002), Nature, 419, 395-399.
[Juo 1998] Juo, P.; Kuo, C.J.; Yuan, J.; Blenis, J. Essential requiremnt for caspase-8/FLICE in the initiation of the Fas-induced apoptotic cascade (1998), Curr. Biol., 8, 1001-1008.
[Stennicke 1998] Stennicke, H.R.; Jürgensmeier, J.M.; Shin, H.; et.al. Pro-caspase-3 is major physiologic target of caspase-8 (1998), J. Biol. Chem., 273, 27084-27099.
[van de Craen 1999] van de Craen, M.; Berx, G.; van den Brande, I.; Fiers, W.; Declercq, W.; Vandenabeele, P. Proteolytic cleavage of beta-catenin by caspases: an in vitro analysis (1999), FEBS Lett., 458, 167-170.
[Zhu 2005] Zhu, J.; Xiong, L.; Yu, B.; Wu, J. Apoptosis induced by a new member of saponin family is mediated through caspase-8-dependent cleavage of Bcl-2 (2005), Mol. Pharmacol., 68, 1831-1838.
[Senft 2007] Senft, J.; Helfer, B.; Frisch, S.M. Caspase-8 interacts with the p85 subunit of phosphatidylinositol 3-kinase to regulate cell adhesion and motility (2007), Cancer Res., 67, 11505-11509.
[Liadis 2007] Liadis, N.; Salmena, L.; Kwan, E.; Tajmir, P.; Schroer, S.A.; Radziszewska, A.; Li, X.; Sheu, L.; Eweida, M.; Xu, S.; Gaisano, H.Y.; Hakem, R.; Woo, M. Distinct in vivo roles of caspase-8 in beta-cells in physiological and diabetes models (2007), Diabetes, 56, 2302-2311.
[Qi 2007] Qi, W.; Wu, H.; Yang, L.; Boyd, D.D.; Wang, Z. A novel function of caspase-8 in the regulation of androgen-receptor-driven gene expression (2007), EMBO J., 26, 65-75.
[Sakata 2007] Sakata, S.; Yan, Y.; Satou, Y.; Momoi, A.; Ngo-Hazelett, P.; Nozaki, M.; Furutani-Seiki, M.; Postlethwait, J.H.; Yonehara, S.; Sakamaki, K. Conserved function of caspase-8 in apoptosis during bony fish evolution (2007), Gene, 396, 134-148.
[Ben Moshe 2007] Ben Moshe, T.; Barash, H.; Kang, T.B.; Kim, J.C.; Kovalenko, A.; Gross, E.; Schuchmann, M.; Abramovitch, R.; Galun, E.; Wallach, D. Role of caspase-8 in hepatocyte response to infection and injury in mice (2007), Hepatology, 45, 1014-1024.
[Bae 2008] Bae, S.; Ha, T.S.; Yoon, Y.; Lee, J.; Cha, H.J.; Yoo, H.; Choe, T.B.; Li, S.; Sohn, I.; Kim, J.Y.; Kim, C.S.; Jin, H.O.; Lee, H.C.; Park, I.C.; Kim, C.S.; Jin, Y.W.; Ahn, S.K. Genome-wide screening and identification of novel proteolytic cleavage targets of caspase-8 and -10 in vitro (2008), Int. J. Mol. Med., 21, 381-386.
[Koike 2006] Koike, K.; Takaki, A.; Tatsukawa, M.; Suzuki, M.; Shiraha, H.; Iwasaki, Y.; Sakaguchi, K.; Shiratori, Y. Combination of 5-FU and IFNalpha enhances IFN signaling pathway and caspase-8 activity, resulting in marked apoptosis in hepatoma cell lines (2006), Int. J. Oncol., 29, 1253-1261.
[Lemmers 2007] Lemmers, B.; Salmena, L.; Bidere, N.; Su, H.; Matysiak-Zablocki, E.; Murakami, K.; Ohashi, P.S.; Jurisicova, A.; Lenardo, M.; Hakem, R.; Hakem, A. Essential role for caspase-8 in Toll-like receptors and NFkappaB signaling (2007), J. Biol. Chem., 282, 7416-7423.
[Barbero 2008] Barbero, S.; Barila, D.; Mielgo, A.; Stagni, V.; Clair, K.; Stupack, D. Identification of a critical tyrosine residue in caspase 8 that promotes cell migration (2008), J. Biol. Chem., 283, 13031-13034.
[Reinehr 2008] Reinehr, R.; Sommerfeld, A.; Keitel, V.; Grether-Beck, S.; Hauessinger, D. Amplification of CD95 activation by caspase 8-induced endosomal acidification in rat hepatocytes (2008), J. Biol. Chem., 283, 2211-2222.
[Lehnardt 2007] Lehnardt, S.; Wennekamp, J.; Freyer, D.; Liedtke, C.; Krueger, C.; Nitsch, R.; Bechmann, I.; Weber, J.R.; Henneke, P. TLR2 and caspase-8 are essential for group B Streptococcus-induced apoptosis in microglia (2007), J. Immunol., 179, 6134-6143.
[Yun 2007] Yun, C.Y.; Liu, S.; Lim, S.F.; Wang, T.; Chung, B.Y.; Jiat Teo, J.; Chuan, K.H.; Soon, A.S.; Goh, K.S.; Song, Z. Specific inhibition of caspase-8 and -9 in CHO cells enhances cell viability in batch and fed-batch cultures (2007), Metab. Eng., 9, 406-418.
[Calvaruso 2006] Calvaruso, G.; Giuliano, M.; Portanova, P.; De Blasio, A.; Vento, R.; Tesoriere, G. Bortezomib induces in HepG2 cells IkappaBalpha degradation mediated by caspase-8 (2006), Mol. Cell. Biochem., 287, 13-19.
[Byun 2008] Byun, H.S.; Song, J.K.; Kim, Y.R.; Piao, L.; Won, M.; Park, K.A.; Choi, B.L.; Lee, H.; Hong, J.H.; Park, J.; Seok, J.H.; Lee, Y.J.; Kang, S.W.; Hur, G.M. Caspase-8 has an essential role in resveratrol-induced apoptosis of rheumatoid fibroblast-like synoviocytes (2008), Rheumatology, 47, 301-308.
[Kuckleburg 2008] Kuckleburg, C.J.; Tiwari, R.; Czuprynski, C.J. Endothelial cell apoptosis induced by bacteria-activated platelets requires caspase-8 and -9 and generation of reactive oxygen species (2008), Thromb. Haemost., 99, 363-372.
[Sheng 2008] Sheng, Z.; Cao, X.; Peng, S.; Wang, C.; Li, Q.; Wang, Y.; Liu, M. Ofloxacin induces apoptosis in microencapsulated juvenile rabbit chondrocytes by caspase-8-dependent mitochondrial pathway (2008), Toxicol. Appl. Pharmacol., 226, 119-127.
[Capper 2009] Capper, D.; Gaiser, T.; Hartmann, C.; Habel, A.; Mueller, W.; Herold-Mende, C.; von Deimling, A.; Siegelin, M.D. Stem-cell-like glioma cells are resistant to TRAIL/Apo2L and exhibit down-regulation of caspase-8 by promoter methylation (2009), Acta Neuropathol., 117, 445-456.
[Fan 2009] Fan, J.P.; Kim, H.S.; Han, G.D. Induction of apoptosis by L-carnitine through regulation of two main pathways in Hepa1c1c 7 cells (2009), Amino Acids, 36, 365-372.
[Abe 2009] Abe, A.; Yamada, H. Harmol induces apoptosis by caspase-8 activation independently on Fas/Fas ligand interaction in human lung carcinoma H596 cells (2009), Anticancer Drugs, 20, 373-381.
[Johnke 2009] Johnke, R.M.; Smith, E.S.; Cariveau, M.J.; Evans, M.J.; Kilburn, J.M.; Bakken, N.T.; Nangami, G.N. Radioprotection of murine gastrointestinal epithelium by interleukin-1alpha involves down-regulation of the apoptotic response (2009), Anticancer Res., 28, 3601-3607.
[Cheah 2009] Cheah, Y.H.; Nordin, F.J.; Tee, T.T.; Azimahtol, H.L.; Abdullah, N.R.; Ismail, Z. Antiproliferative property and apoptotic effect of xanthorrhizol on MDA-MB-231 breast cancer cells (2009), Anticancer Res., 28, 3677-3689.
[Ideo 2009] Ideo, A.; Hashimoto, K.; Shimada, J.; Kawase, M.; Sakagami, H. Type of cell death induced by alpha-trifluoromethyl acyloins in oral squamous cell carcinoma (2009), Anticancer Res., 29, 175-181.
[Calafat 2009] Calafat, M.; Larocca, L.; Roca, V.; Hauk, V.; Pregi, N.; Nesse, A.; Perez Leiros, C. Vasoactive intestinal peptide inhibits tumor necrosis factor-alpha-induced apoptotic events in acinar cells from non-obese diabetic mice submandibular glands (2009), Arthritis Res. Ther., 11, R53.
[Artwohl 2009] Artwohl, M.; Lindenmair, A.; Roden, M.; Waldhaeusl, W.K.; Freudenthaler, A.; Klosner, G.; Ilhan, A.; Luger, A.; Baumgartner-Parzer, S.M. Fatty acids induce apoptosis in human smooth muscle cells depending on chain length, saturation, and duration of exposure (2009), Atherosclerosis, 202, 351-362.
[Beurel 2009] Beurel, E.; Blivet-Van Eggelpoel, M.J.; Kornprobst, M.; Moritz, S.; Delelo, R.; Paye, F.; Housset, C.; Desbois-Mouthon, C. Glycogen synthase kinase-3 inhibitors augment TRAIL-induced apoptotic death in human hepatoma cells (2009), Biochem. Pharmacol., 77, 54-65.
[Balsas 2009] Balsas, P.; Lopez-Royuela, N.; Galan-Malo, P.; Anel, A.; Marzo, I.; Naval, J. Cooperation between Apo2L/TRAIL and bortezomib in multiple myeloma apoptosis (2009), Biochem. Pharmacol., 77, 804-812.
[Chen 2009a] Chen, X.Y.; Yang, H.X.; Qu, S.F.; Liu, J.; Lv, P.; Xu, J.P.; Xu, K.S. Involvement of p38 and c-Jun N-terminal protein kinase in cardiotoxin III-induced apoptosis of K562 cells (2009), Biol. Pharm. Bull., 32, 583-588.
[Carlucci 2009] Carlucci, F.; Marinello, E.; Tommassini, V.; Pisano, B.; Rosi, F.; Tabucchi, A. A 57-gene expression signature in B-cell chronic lymphocytic leukemia (2009), Biomed. Pharmacother., 63, 663-671.
[Bonofiglio 2009] Bonofiglio, D.; Gabriele, S.; Aquila, S.; Qi, H.; Belmonte, M.; Catalano, S.; Ando, S. Peroxisome proliferator-activated receptor gamma activates fas ligand gene promoter inducing apoptosis in human breast cancer cells (2009), Breast Cancer Res. Treat., 113, 423-434.
[Fuchs 2009] Fuchs, O.; Provaznikova, D.; Marinov, I.; Kuzelova, K.; Spicka, I. Antiproliferative and proapoptotic effects of proteasome inhibitors and their combination with histone deacetylase inhibitors on leukemia cells (2009), Cardiovasc. Hematol. Disord. Drug Targets, 9, 62-77.
[Inoue 2009] Inoue, S.; Browne, G.; Melino, G.; Cohen, G.M. Ordering of caspases in cells undergoing apoptosis by the intrinsic pathway (2009), Cell Death Differ., 16, 1053-1061.
[Choi 2009] Choi, E.J.; Ahn, W.S.; Bae, S.M. Equol induces apoptosis through cytochrome c-mediated caspases cascade in human breast cancer MDA-MB-453 cells (2009), Chem. Biol. Interact., 177, 7-11.
[Goel 2009] Goel, A.; Prasad, A.K.; Parmar, V.S.; Ghosh, B.; Saini, N. Apoptogenic effect of 7,8-diacetoxy-4-methylcoumarin and 7,8-diacetoxy-4-methylthiocoumarin in human lung adenocarcinoma cell line: role of NF-kappaB, Akt, ROS and MAP kinase pathway (2009), Chem. Biol. Interact., 179, 363-374.
[Huang 2009] Huang, S.; Okumura, K.; Sinicrope, F.A. BH3 mimetic obatoclax enhances TRAIL-mediated apoptosis in human pancreatic cancer cells (2009), Clin. Cancer Res., 15, 150-159.
[Chen 2009b] Chen, Y.X.; Lv, W.G.; Chen, H.Z.; Ye, F.; Xie, X. Methotrexate induces apoptosis of human choriocarcinoma cell line JAR via a mitochondrial pathway (2009), Eur. J. Obstet. Gynecol. Reprod. Biol., 143, 107-111.
[Fuccio 2009] Fuccio, C.; Luongo, C.; Capodanno, P.; Giordano, C.; Scafuro, M.A.; Siniscalco, D.; Lettieri, B.; Rossi, F.; Maione, S.; Berrino, L. A single subcutaneous injection of ozone prevents allodynia and decreases the over-expression of pro-inflammatory caspases in the orbito-frontal cortex of neuropathic mice (2009), Eur. J. Pharmacol., 603, 42-49.
[Jen 2009] Jen, C.Y.; Lin, C.Y.; Leu, S.F.; Huang, B.M. Cordycepin induced MA-10 mouse Leydig tumor cell apoptosis through caspase-9 pathway (2009), Evid. Based. Complement Alternat. Med., 2009, 1-10.
[Jia 2009] Jia, J.; Guan, D.; Zhu, W.; Alkayed, N.J.; Wang, M.M.; Hua, Z.; Xu, Y. Estrogen inhibits Fas-mediated apoptosis in experimental stroke (2009), Exp. Neurol., 215, 48-52.
[French 2009] French, C.J.; Spees, J.L.; Zaman, A.K.; Taatjes, D.J.; Sobel, B.E. The magnitude and temporal dependence of apoptosis early after myocardial ischemia with or without reperfusion (2009), FASEB J., 23, 1177-1185.
[Chen 2009c] Chen, N.; Gong, J.; Chen, X.; Meng, W.; Huang, Y.; Zhao, F.; Wang, L.; Zhou, Q. Caspases and inhibitor of apoptosis proteins in cutaneous and mucosal melanoma: expression profile and clinicopathologic significance (2009), Hum. Pathol., 40, 950-956.
[Jin 2009] Jin, D.; Ojcius, D.M.; Sun, D.; Dong, H.; Luo, Y.; Mao, Y.; Yan, J. Leptospira interrogans induces apoptosis in macrophages via caspase-8- and caspase-3-dependent pathways (2009), Infect. Immun., 77, 799-809.
[Albrecht 2009] Albrecht, E.A.; Sarma, J.V.; Ward, P.A. Activation by C5a of endothelial cell caspase 8 and cFLIP (2009), Inflamm. Res., 58, 30-37.
[Cardenas 2009] Cardenas, M.G.; Zotta, E.; Marder, M.; Roguin, L.P. In vitro induction of apoptosis and in vivo effects of a flavone nitroderivative in murine mammary adenocarcinoma cells (2009), Int. J. Cancer, 125, 222-228.
[Hu 2009] Hu, G.; Barnes, B.J. IRF-5 is a mediator of the death receptor-induced apoptotic signaling pathway (2009), J. Biol. Chem., 284, 2767-2777.
[Kadohara 2009] Kadohara, K.; Nagumo, M.; Asami, S.; Tsukumo, Y.; Sugimoto, H.; Igarashi, M.; Nagai, K.; Kataoka, T. Caspase-8 mediates mitochondrial release of pro-apoptotic proteins in a manner independent of its proteolytic activity in apoptosis induced by the protein synthesis inhibitor acetoxycycloheximide in human leukemia Jurkat cells (2009), J. Biol. Chem., 284, 5478-5487.
[Anathy 2009] Anathy, V.; Aesif, S.W.; Guala, A.S.; Havermans, M.; Reynaert, N.L.; Ho, Y.S.; Budd, R.C.; Janssen-Heininger, Y.M. Redox amplification of apoptosis by caspase-dependent cleavage of glutaredoxin 1 and S-glutathionylation of Fas (2009), J. Cell Biol., 184, 241-252.
[Alam 2009] Alam, M.M.; Mohammad, A.A.; Shuaib, U.; Wang, C.; Ghani, U.; Schwindt, B.; Todd, K.G.; Shuaib, A. Homocysteine reduces endothelial progenitor cells in stroke patients through apoptosis (2009), J. Cereb. Blood Flow Metab., 29, 157-165.
[An 2009] An, J.; Li, P.; Li, J.; Dietz, R.; Donath, S. ARC is a critical cardiomyocyte survival switch in doxorubicin cardiotoxicity (2009), J. Mol. Med., 87, 401-410.
[Delloye-Bourgeois 2009] Delloye-Bourgeois, C.; Brambilla, E.; Coissieux, M.M.; Guenebeaud, C.; Pedeux, R.; Firlej, V.; Cabon, F.; Brambilla, C.; Mehlen, P.; Bernet, A. Interference with netrin-1 and tumor cell death in non-small cell lung cancer (2009), J. Natl. Cancer Inst., 101, 237-247.
[Ho 2009] Ho, C.C.; Rideout, H.J.; Ribe, E.; Troy, C.M.; Dauer, W.T. The Parkinson disease protein leucine-rich repeat kinase 2 transduces death signals via Fas-associated protein with death domain and caspase-8 in a cellular model of neurodegeneration (2009), J. Neurosci., 29, 1011-1016.
[Heo 2009] Heo, S.K.; Yun, H.J.; Park, W.H.; Park, S.D. Rhein inhibits TNF-alpha-induced human aortic smooth muscle cell proliferation via mitochondrial-dependent apoptosis (2009), J. Vasc. Res., 46, 375-386.
[Gupta 2009] Gupta, S.; Agrawal, S.; Gollapudi, S. Differential effect of human herpesvirus 6A on cell division and apoptosis among naive and central and effector memory CD4+ and CD8+ T-cell subsets (2009), J. Virol., 83, 5442-5450.
[Chen 2009d] Chen, Y.W.; Lin, G.J.; Chia, W.T.; Lin, C.K.; Chuang, Y.P.; Sytwu, H.K. Triptolide exerts anti-tumor effect on oral cancer and KB cells in vitro and in vivo (2009), Oral Oncol., 45, 562-568.
[Kamimatsuse 2009] Kamimatsuse, A.; Matsuura, K.; Moriya, S.; Fukuba, I.; Yamaoka, H.; Fukuda, E.; Kamei, N.; Hiyama, K.; Sueda, T.; Hiyama, E. Detection of CpG island hypermethylation of caspase-8 in neuroblastoma using an oligonucleotide array (2009), Pediatr. Blood Cancer, 52, 777-783.
[Gajate 2009] Gajate, C.; Gonzalez-Camacho, F.; Mollinedo, F. Involvement of raft aggregates enriched in Fas/CD95 death-inducing signaling complex in the antileukemic action of edelfosine in Jurkat cells (2009), PLoS ONE, 4, e5044.
[Guerleyen 2009] Guerleyen, H.; Christiansen, H.; Tello, K.; Dudas, J.; Hermann, R.M.; Rave-Fraenk, M.; Hess, C.F.; Ramadori, G.; Saile, B. Irradiation leads to sensitization of hepatocytes to TNF-alpha-mediated apoptosis by upregulation of IkappaB expression (2009), Radiat. Environ. Biophys., 48, 85-94.
[Garcia 2009] Garcia, S.; Mera, A.; Gomez-Reino, J.J.; Conde, C. Poly(ADP-ribose) polymerase suppression protects rheumatoid synovial fibroblasts from Fas-induced apoptosis (2009), Rheumatology, 48, 483-489.
[Chattopadhyay 2010] Chattopadhyay, R.; Bhattacharyya, A.; Crowe, S.E. Dual regulation by apurinic/apyrimidinic endonuclease-1 inhibits gastric epithelial cell apoptosis during Helicobacter pylori infection (2010), Cancer Res., 70, 2799-2808.
[Chaopatchayakul 2010] Chaopatchayakul, P.; Jearanaikoon, P.; Yuenyao, P.; Limpaiboon, T. Aberrant DNA methylation of apoptotic signaling genes in patients responsive and nonresponsive to therapy for cervical carcinoma (2010), Am. J. Obstet. Gynecol., 202, 281e1-281e9.
[Christensen 2010] Christensen, H.M.; Dikranian, K.; Li, A.; Baysac, K.C.; Walls, K.C.; Olney, J.W.; Roth, K.A.; Harris, D.A. A highly toxic cellular prion protein induces a novel, nonapoptotic form of neuronal death (2010), Am. J. Pathol., 176, 2695-2706.
[Esaki 2010] Esaki, S.; Goshima, F.; Katsumi, S.; Watanabe, D.; Ozaki, N.; Murakami, S.; Nishiyama, Y. Apoptosis induction after herpes simplex virus infection differs according to cell type in vivo (2010), Arch. Virol., 155, 1235-1245.
[Esposti 2010] Esposti, D.D.; Domart, M.C.; Sebagh, M.; Harper, F.; Pierron, G.; Brenner, C.; Lemoine, A. Autophagy is induced by ischemic preconditioning in human livers formerly treated by chemotherapy to limit necrosis (2010), Autophagy, 6, 172-174.
[Ghavami 2010] Ghavami, S.; Mutawe, M.M.; Hauff, K.; Stelmack, G.L.; Schaafsma, D.; Sharma, P.; McNeill, K.D.; Hynes, T.S.; Kung, S.K.; Unruh, H.; Klonisch, T.; Hatch, G.M.; Los, M.; Halayko, A.J. Statin-triggered cell death in primary human lung mesenchymal cells involves p53-PUMA and release of Smac and Omi but not cytochrome c (2010), Biochim. Biophys. Acta, 1803, 452-467.
[Chauhan 2010] Chauhan, D.; Singh, A.V.; Ciccarelli, B.; Richardson, P.G.; Palladino, M.A.; Anderson, K.C. Combination of novel proteasome inhibitor NPI-0052 and lenalidomide trigger in vitro and in vivo synergistic cytotoxicity in multiple myeloma (2010), Blood, 115, 834-845.
[Chang 2010a] Chang, K.C.; Lo, C.W.; Fan, T.C.; Chang, M.D.; Shu, C.W.; Chang, C.H.; Chung, C.T.; Fang, S.L.; Chao, C.C.; Tsai, J.J.; Lai, Y.K. TNF-alpha mediates eosinophil cationic protein-induced apoptosis in BEAS-2B cells (2010), BMC Cell Biol., 11, 6-6.
[Grisendi 2010] Grisendi, G.; Bussolari, R.; Cafarelli, L.; Petak, I.; Rasini, V.; Veronesi, E.; De Santis, G.; Spano, C.; Tagliazzucchi, M.; Barti-Juhasz, H.; Scarabelli, L.; Bambi, F.; Frassoldati, A.; Rossi, G.; Casali, C.; Morandi, U.; Horwitz, E.M.; Paolucci, P.; Conte, P.; Dominici, M. Adipose-derived mesenchymal stem cells as stable source of tumor necrosis factor-related apoptosis-inducing ligand delivery for cancer therapy (2010), Cancer Res., 70, 3718-3729.
[Assayag 2010] Assayag, M.; Gerstenblith, G.; Stern, M.D.; Horowitz, M. Long- but not short-term heat acclimation produces an apoptosis-resistant cardiac phenotype: a lesson from heat stress and ischemic/reperfusion insults (2010), Cell Stress Chaperones, 15, 651-664.
[Boehme 2010] Boehme, L.; Albrecht, M.; Riede, O.; Rudel, T. Chlamydia trachomatis-infected host cells resist dsRNA-induced apoptosis (2010), Cell. Microbiol., 12, 1340-1351.
[Eley 2010] Eley, H.L.; Russell, S.T.; Tisdale, M.J. Mechanism of activation of dsRNA-dependent protein kinase (PKR) in muscle atrophy (2010), Cell. Signal., 22, 783-790.
[Ahmed 2010] Ahmed, K.; Wei, Z.L.; Zhao, Q.L.; Nakajima, N.; Matsunaga, T.; Ogasawara, M.; Kondo, T. Role of fatty acid chain length on the induction of apoptosis by newly synthesized catechin derivatives (2010), Chem. Biol. Interact., 185, 182-188.
[Cagnol 2010] Cagnol, S.; Chambard, J.C. ERK and cell death: mechanisms of ERK-induced cell death--apoptosis, autophagy and senescence (2010), FEBS J., 277, 2-21.
[Brugnon 2010] Brugnon, F.; Janny, L.; Communal, Y.; Darcha, C.; Szczepaniak, C.; Pellestor, F.; Vago, P.; Pons-Rejraji, H.; Artonne, C.; Grizard, G. Apoptosis and meiotic segregation in ejaculated sperm from Robertsonian translocation carrier patients (2010), Hum. Reprod., 25, 1631-1642.
[Binet 2010] Binet, F.; Chiasson, S.; Girard, D. Arsenic trioxide induces endoplasmic reticulum stress-related events in neutrophils (2010), Int. Immunopharmacol., 10, 508-512.
[Darvas 2010] Darvas, K.; Rosenberger, S.; Brenner, D.; Fritsch, C.; Gmelin, N.; Krammer, P.H.; Roesl, F. Histone deacetylase inhibitor-induced sensitization to TNFalpha/TRAIL-mediated apoptosis in cervical carcinoma cells is dependent on HPV oncogene expression (2010), Int. J. Cancer, 127, 1384-1392.
[Gallego 2011] Gallego, B.; Kaluderovic, M.R.; Kommera, H.; Paschke, R.; Hey-Hawkins, E.; Remmerbach, T.W.; Kaluderovic, G.N.; Gomez-Ruiz, S. Cytotoxicity, apoptosis and study of the DNA-binding properties of bi- and tetranuclear gallium(III) complexes with heterocyclic thiolato ligands (2011), Invest. New Drugs, 29, 932-944.
[Couturier 2010] Couturier, J.; Morel, M.; Pontcharraud, R.; Gontier, V.; Fauconneau, B.; Paccalin, M.; Page, G. Interaction of double-stranded RNA-dependent protein kinase (PKR) with the death receptor signaling pathway in amyloid beta (Abeta)-treated cells and in APPSLPS1 knock-in mice (2010), J. Biol. Chem., 285, 1272-1282.
[Bleicken 2010] Bleicken, S.; Classen, M.; Padmavathi, P.V.; Ishikawa, T.; Zeth, K.; Steinhoff, H.J.; Bordignon, E. Molecular details of Bax activation, oligomerization, and membrane insertion (2010), J. Biol. Chem., 285, 6636-6647.
[Chen 2010a] Chen, M.C.; Yu, C.H.; Wang, S.W.; Pu, H.F.; Kan, S.F.; Lin, L.C.; Chi, C.W.; Ho, L.L.; Lee, C.H.; Wang, P.S. Anti-proliferative effects of evodiamine on human thyroid cancer cell line ARO (2010), J. Cell. Biochem., 110, 1495-1503.
[Chang 2010b] Chang, S.H.; Bae, J.H.; Hong, D.P.; Choi, K.D.; Kim, S.C.; Her, E.; Kim, S.H.; Kang, C.D. Dryopteris crassirhizoma has anti-cancer effects through both extrinsic and intrinsic apoptotic pathways and G0/G1 phase arrest in human prostate cancer cells (2010), J. Ethnopharmacol., 130, 248-254.
[Bai 2010b] Bai, X.; Kim, S.H.; Azam, T.; McGibney, M.T.; Huang, H.; Dinarello, C.A.; Chan, E.D. IL-32 is a host protective cytokine against Mycobacterium tuberculosis in differentiated THP-1 human macrophages (2010), J. Immunol., 184, 3830-3840.
[Al-Dhaheri 2010] Al-Dhaheri, R.S.; Douglas, L.J. Apoptosis in Candida biofilms exposed to amphotericin B (2010), J. Med. Microbiol., 59, 149-157.
[Camina-Tato 2010] Camina-Tato, M.; Fernandez, M.; Morcillo-Suarez, C.; Navarro, A.; Julia, E.; Edo, M.C.; Montalban, X.; Comabella, M. Genetic association of CASP8 polymorphisms with primary progressive multiple sclerosis (2010), J. Neuroimmunol., 222, 70-75.
[Chae 2010] Chae, S.S.; Yoo, C.B.; Jo, C.; Yun, S.M.; Jo, S.A.; Koh, Y.H. Caspases-2 and -8 are involved in the presenilin1/gamma-secretase-dependent cleavage of amyloid precursor protein after the induction of apoptosis (2010), J. Neurosci. Res., 88, 1926-1933.
[George 2010] George, J.; Banik, N.L.; Ray, S.K. Genistein induces receptor and mitochondrial pathways and increases apoptosis during BCL-2 knockdown in human malignant neuroblastoma SK-N-DZ cells (2010), J. Neurosci. Res., 88, 877-886.
[Calenic 2010] Calenic, B.; Yaegaki, K.; Murata, T.; Imai, T.; Aoyama, I.; Sato, T.; Ii, H. Oral malodorous compound triggers mitochondrial-dependent apoptosis and causes genomic DNA damage in human gingival epithelial cells (2010), J. Periodontal Res., 45, 31-37.
[Barry 2010] Barry, G.; Fragkoudis, R.; Ferguson, M.C.; Lulla, A.; Merits, A.; Kohl, A.; Fazakerley, J.K. Semliki Forest virus induced endoplasmic reticulum stress accelerates apoptotic death of mammalian cells (2010), J. Virol., 84, 7369-7377.
[Aguzzi 2010] Aguzzi, M.S.; Fortugno, P.; Giampietri, C.; Ragone, G.; Capogrossi, M.C.; Facchiano, A. Intracellular targets of RGDS peptide in melanoma cells (2010), Mol. Cancer, 9, 84.
[Bijangi-Vishehsaraei 2010] Bijangi-Vishehsaraei, K.; Saadatzadeh, M.R.; Huang, S.; Murphy, M.P.; Safa, A.R. 4-(4-Chloro-2-methylphenoxy)-N-hydroxybutanamide (CMH) targets mRNA of the c-FLIP variants and induces apoptosis in MCF-7 human breast cancer cells (2010), Mol. Cell. Biochem., 342, 133-142.
[Apolloni 2010] Apolloni, S.; Finocchi, P.; DAgnano, I.; Alloisio, S.; Nobile, M.; DAmbrosi, N.; Volonte, C. UDP exerts cytostatic and cytotoxic actions in human neuroblastoma SH-SY5Y cells over-expressing P2Y6 receptor (2010), Neurochem. Int., 56, 670-678.
[Barca 2010] Barca, O.; Carneiro, C.; Costoya, J.A.; Senaris, R.M.; Arce, V.M. Resistance of neonatal primary astrocytes against Fas-induced apoptosis depends on silencing of caspase 8 (2010), Neurosci. Lett., 479, 206-210.
[Banerjee 2010] Banerjee, M.; Datta, M.; Majumder, P.; Mukhopadhyay, D.; Bhattacharyya, N.P. Transcription regulation of caspase-1 by R393 of HIPPI and its molecular partner HIP-1 (2010), Nucleic Acids Res., 38, 878-892.
[Aoyama 2010] Aoyama, M.; Kotani, J.; Usami, M. Butyrate and propionate induced activated or non-activated neutrophil apoptosis via HDAC inhibitor activity but without activating GPR-41/GPR-43 pathways (2010), Nutrition, 26, 653-661.
[Giotakis 2010] Giotakis, J.; Gomatos, I.P.; Alevizos, L.; Georgiou, A.N.; Leandros, E.; Konstadoulakis, M.M.; Manolopoulos, L. Bax, cytochrome c, and caspase-8 staining in parotid cancer patients: markers of susceptibility in radiotherapy? (2010), Otolaryngol. Head Neck Surg., 142, 605-611.
[Cho 2010] Cho, S.; Lee, J.H.; Cho, S.B.; Yoon, K.W.; Park, S.Y.; Lee, W.S.; Park, C.H.; Joo, Y.E.; Kim, H.S.; Choi, S.K.; Rew, J.S. Epigenetic methylation and expression of caspase 8 and survivin in hepatocellular carcinoma (2010), Pathol. Int., 60, 203-211.
[Ceron 2010] Ceron, J.M.; Contreras-Moreno, J.; Puertollano, E.; Cienfuegos, G.A.; Puertollano, M.A.; de Pablo, M.A. The antimicrobial peptide cecropin A induces caspase-independent cell death in human promyelocytic leukemia cells (2010), Peptides, 31, 1494-1503.
[Danelishvili 2010] Danelishvili, L.; Yamazaki, Y.; Selker, J.; Bermudez, L.E. Secreted Mycobacterium tuberculosis Rv3654c and Rv3655c proteins participate in the suppression of macrophage apoptosis (2010), PLoS ONE, 5, e10474.
[Gonzalvez 2010] Gonzalvez, F.; Pariselli, F.; Jalmar, O.; Dupaigne, P.; Sureau, F.; Dellinger, M.; Hendrickson, E.A.; Bernard, S.; Petit, P.X. Mechanistic issues of the interaction of the hairpin-forming domain of tBid with mitochondrial cardiolipin (2010), PLoS ONE, 5, e9342.
[Chen 2010b] Chen, S.C.; Chen, C.H.; Tioh, Y.L.; Zhong, P.Y.; Lin, Y.S.; Chye, S.M. Para-phenylenediamine induced DNA damage and apoptosis through oxidative stress and enhanced caspase-8 and -9 activities in Mardin-Darby canine kidney cells (2010), Toxicol. In Vitro, 24, 1197-1202.
[Chan 2010] Chan, K.M.; Rajab, N.F.; Siegel, D.; Din, L.B.; Ross, D.; Inayat-Hussain, S.H. Goniothalamin induces coronary artery smooth muscle cells apoptosis: the p53-dependent caspase-2 activation pathway (2010), Toxicol. Sci., 116, 533-548.
[Fang 2010] Fang, X.; Feng, Y.; Wang, J.; Dai, J. Perfluorononanoic acid-induced apoptosis in rat spleen involves oxidative stress and the activation of caspase-independent death pathway (2010), Toxicology, 267, 54-59.
[Bertollo 2010] Bertollo, C.M.; Correa, C.R.; Gomes, D.A.; Souza-Fagundes, E.M.; Goes, A.M. Effect of radiation treatment on newly established human breast cancer cell lines MACL-1 and MGSO-3 (2010), Tumour Biol., 31, 189-197.
[Pop 2011] Pop, C.; Oberst, A.; Drag, M.; Van Raam, B.J.; Riedl, S.J.; Green, D.R.; Salvesen, G.S. FLIP(L) induces caspase 8 activity in the absence of interdomain caspase 8 cleavage and alters substrate specificity (2011), Biochem. J., 433, 447-457.
[Wang 2010] Wang, Z.; Watt, W.; Brooks, N.A.; Harris, M.S.; Urban, J.; Boatman, D.; McMillan, M.; Kahn, M.; Heinrikson, R.L.; Finzel, B.C.; Wittwer, A.J.; Blinn, J.; Kamtekar, S.; Tomasselli, A.G. Kinetic and structural characterization of caspase-3 and caspase-8 inhibition by a novel class of irreversible inhibitors (2010), Biochim. Biophys. Acta, 1804, 1817-1831.
[Kantari 2011] Kantari, C.; Walczak, H. Caspase-8 and Bid: caught in the act between death receptors and mitochondria (2011), Biochim. Biophys. Acta, 1813, 558-563.
[van Raam 2012] van Raam, B.J.; Salvesen, G.S. Proliferative versus apoptotic functions of caspase-8 hetero or homo: the caspase-8 dimer controls cell fate (2012), Biochim. Biophys. Acta, 1824, 113-122.
[Kober 2011] Kober, A.M.; Legewie, S.; Pforr, C.; Fricker, N.; Eils, R.; Krammer, P.H.; Lavrik, I.N. Caspase-8 activity has an essential role in CD95/Fas-mediated MAPK activation (2011), Cell Death Dis., 2, e212.
[Wu 2011] Wu, Y.; Wang, D.; Wang, X.; Wang, Y.; Ren, F.; Chang, D.; Chang, Z.; Jia, B. Caspase 3 is activated through caspase 8 instead of caspase 9 during H2O2-induced apoptosis in HeLa cells (2011), Cell. Physiol. Biochem., 27, 539-546.
[Edelmann 2011] Edelmann, B.; Bertsch, U.; Tchikov, V.; Winoto-Morbach, S.; Perrotta, C.; Jakob, M.; Adam-Klages, S.; Kabelitz, D.; Schuetze, S. Caspase-8 and caspase-7 sequentially mediate proteolytic activation of acid sphingomyelinase in TNF-R1 receptosomes (2011), EMBO J., 30, 379-394.
[Akagi 2011] Akagi, T.; Shimizu, K.; Takahama, S.; Iwasaki, T.; Sakamaki, K.; Endo, Y.; Sawasaki, T. Caspase-8 cleavage of the interleukin-21 (IL-21) receptor is a negative feedback regulator of IL-21 signaling (2011), FEBS Lett., 585, 1835-1840.
[Zhao 2010] Zhao, Y.; Sui, X.; Ren, H. From procaspase-8 to caspase-8: revisiting structural functions of caspase-8 (2010), J. Cell. Physiol., 225, 316-320.
[O'Donnell 2011] O'Donnell, M.A.; Perez-Jimenez, E.; Oberst, A.; Ng, A.; Massoumi, R.; Xavier, R.; Green, D.R.; Ting, A.T. Caspase 8 inhibits programmed necrosis by processing CYLD (2011), Nat. Cell Biol., 13, 1437-1442.
[Oberst 2011] Oberst, A.; Green, D.R. It cuts both ways: reconciling the dual roles of caspase 8 in cell death and survival (2011), Nat. Rev. Mol. Cell Biol., 12, 757-763.
[Beaudouin 2013] Beaudouin, J.; Liesche, C.; Aschenbrenner, S.; Hoerner, M.; Eils, R. Caspase-8 cleaves its substrates from the plasma membrane upon CD95-induced apoptosis (2013), Cell Death Differ., 20, 599-610.
[Li 2012] Li, X.; Zhao, Y.; Zhang, Y.; Du, N.; Ren, H. Tumor necrosis factor alpha stimulates Her-2 cleavage by activated caspase-8 (2012), Cell. Physiol. Biochem., 30, 889-897.
[Zhang 2014] Zhang, D.; Wang, H.W.; Yao, C.L. Molecular and acute temperature stress response characterizations of caspase-8 gene in two mussels, Mytilus coruscus and Mytilus galloprovincialis (2014), Comp. Biochem. Physiol. B, 177-178, 10-20.
[Sun 2015] Sun, S.; Ge, X.; Zhu, J.; Zhang, W.; Zhang, Q. Molecular cloning, immunohistochemical localization, characterization and expression analysis of caspase-8 from the blunt snout bream (Megalobrama amblycephala) exposed to ammonia (2015), Fish Shellfish Immunol., 47, 645-654 .